protein farnesyltransferase subunit beta
KEGG ortholog K05954
Symbol: FNTB
EC: 2.5.1.58

## Reactions catalysed
trans,trans-Farnesyl diphosphate + Protein-cysteine <=> S-Farnesyl protein + Diphosphate (R09844)

## Pathways
Terpenoid backbone biosynthesis (map00900)
Biosynthesis of secondary metabolites (map01110)

## Functional classification
KEGG Orthology (KO) > Brite Hierarchies > Protein families: metabolism > Prenyltransferases
Enzymes > 2. Transferases > 2.5  Transferring alkyl or aryl groups, other than methyl groups > 2.5.1  Transferring alkyl or aryl groups, other than methyl groups (only sub-subclass identified to date) > 2.5.1.58  protein farnesyltransferase
Prenyltransferases > Protein prenylation > Farnesyltransferase/geranylgeranyltransferase 1

## Genes in model organisms
Homo sapiens (human): CHURC1-FNTB, FNTB
Mus musculus (house mouse): Fntb
Drosophila melanogaster (fruit fly): Fntb
Caenorhabditis elegans (nematode): fntb-1
Saccharomyces cerevisiae (budding yeast): RAM1
Arabidopsis thaliana (thale cress): ERA1
Rattus norvegicus (rat): Fntb
Danio rerio (zebrafish): fntb
Schizosaccharomyces pombe (fission yeast): cpp1
Oryza sativa japonica (Japanese rice): 4327880

## Cross-references
GO: 0004660

## References
Ziegelhoffer EC et al. Cloning of the Arabidopsis WIGGUM gene identifies a role for farnesylation in meristem development. Proc Natl Acad Sci U S A 97:7633-8 (2000) doi:10.1073/pnas.130189397
